miR-331-3p blocks AR signaling via inhibition of ERBB-2 expression and AKT activity in prostate cancer cells
miR-331-3p Regulates ERBB-2 Expression and Androgen Receptor Signaling in Prostate Cancer. Michael R. Epis, et al. J Biol Chem. 2009 Sep 11;284(37):24696-24704. PMC2757173, FIGURE 6

miR-331-3p blocks AR signaling via inhibition of ERBB-2 expression and AKT activity in prostate cancer cells. AR antagonists such as bicalutamide bind to the AR and prevent its activation and expression of AR target genes, such as PSA. Nevertheless, AR signaling may persist in prostate cancer cells despite AR blockade, in part via increased expression of the ERBB-2 receptor tyrosine kinase and subsequent activation of the PI3K/AKT pathway, which causes AR phosphorylation and promotes expression of AR target genes. miR-331-3p directly targets the ERBB-2 mRNA 3′-UTR to regulate ERBB-2 protein expression, thereby reducing PI3K/AKT signaling and AR signaling. The combination of an AR antagonist (bicalutamide) and miR-331-3p effectively blocks AR signaling (PSA expression and PSA promoter activity) in LNCaP prostate cancer cells. (+) indicates activation step of pathway and (−) indicates inhibition of pathway component.

Candidate Homo sapiens genes, from OCR of the figure and alias matching: AR, PIK3R3, AKT2, PIK3R6, PIK3R5, PIK3R4, ERBB2, PIK3CG, PIK3CB, AKT3, AKT1, PIK3CD, PIK3CA
